mRNAs (cpd28514) in ModelSEED biochemistry

Synonyms: an mRNA

MetaCyc mRNAs

Formed in:
- H2O + mRNAs-With-PolyA-Tails <=> AMP + mRNAs (rxn41521, EC 3.1.13.4)
Consumed in:
- mRNAs <=> mRNA-Fragments (rxn17826, EC 3.1.26.10)
- mRNAs <=> 2 ssRNAs (rxn17843, EC 3.1.26.-, 3.1.27.6)
- H2O + mRNAs <=> PPi + mRNAs-with-5-monophosphate (rxn26354, EC 3.6.1.-)
- H2O + mRNAs <=> ssRNA-with-3phosphate + ssRNA-with-5OH (rxn40980)
- H2O + mRNAs <=> 2 mRNA-Fragments (rxn43040, EC 3.1.26.-, 3.1.27.6)
- H2O + mRNAs <=> mRNA-Fragments (rxn48283, EC 3.1.26.10)
- H2O + ATP + mRNAs <=> PPi + a 5'-Ap4-capped-[RNA] (rxn59926)